Reaction: diphosphate + beta-phellandrene = neryl diphosphate
Mass and charge balanced.

The same reaction in each source database:
- KEGG: Neryl diphosphate <=> beta-Phellandrene + Diphosphate
- MetaCyc: neryl diphosphate => beta-phellandrene + diphosphate
- Rhea: neryl diphosphate = beta-phellandrene + diphosphate
- ModelSEED: Neryl diphosphate = PPi + H+ + beta-Phellandrene
- ModelSEED: Neryl diphosphate = PPi + H+ + Beta-phellandrene

Names: neryl-diphosphate diphosphate-lyase [cyclizing; beta-phellandrene-forming]; R09687; beta-phellandrene-forming]; neryl-diphosphate diphosphate-lyase [cyclizing; beta-phellandrene synthase (neryl-diphosphate-cyclizing); PHS1; RXN-8584.c; monoterpene synthase PHS1; neryl-diphosphate diphosphate-lyase [cyclizing, beta-phellandrene-forming]; phellandrene synthase 1
EC numbers: 4.2.3.51 (beta-phellandrene synthase (neryl-diphosphate-cyclizing))
Source identifiers: KEGG R09687, MetaCyc RXN-8584, Rhea 27830, ModelSEED rxn16531, ModelSEED rxn25012
MetaNetX MNXR113100
